Diperamycin biosynthetic gene cluster from Streptomyces sp. CS113 (MIBiG BGC0002931)

Organism: Streptomyces sp. CS113 (NCBI taxon 1982761)
Biosynthetic class: NRPS, Type I (thioesterases B9W62_RS00020, B9W62_RS00070; release by hydrolysis (Release by ciclization) [PMID 38397022]); PKS, Type I (ketide length 15)
Locus: NZ_KZ195574.1, positions 1-66563. Evidence linking the locus to the compound: Knock-out studies [PMID 38397022]; Gene expression correlated with compound production [PMID 38397022]
Annotation: completeness complete, quality high, entry pending.

Compounds
Diperamycin: also called GNF-Pf-91, N-[7,21-dihydroxy-6-(methoxymethyl)-17,20-dimethyl-2,5,8,15,19,22-hexaoxo-18-oxa-1,4,7,13,14,21,27-heptazatricyclo[21.4.0.09,14]heptacosan-16-yl]-2-(5-hexyl-2-hydroxy-6-methyloxan-2-yl)-2-hydroxypropanamide; C38H64N8O14, 856.4542 Da; class Depsipeptide; SMILES CCCCCCC1CCC(OC1C)(C(C)(C(=O)NC2C(OC(=O)C(N(C(=O)C3CCCNN3C(=O)CNC(=O)C(N(C(=O)C4CCCNN4C2=O)O)COC)O)C)C)O)O; bioactivity: anti-Gram-positive at 0.1 µg/mL, antitumor at 0.013 µg/mL; structure evidence: NMR [PMID 38397022]; database ids npatlas:NPA011960, pubchem:9875999

Genes, in cluster order
B9W62_RS00005 (WP_256976120.1; 286 aa, - strand): AMP-binding protein. predicted role: biosynthetic, additional; domain order AMP-binding
B9W62_RS00010 (WP_087803920.1; 214 aa, - strand): FMN-binding negative transcriptional regulator. predicted role: biosynthetic, additional; domains KtzT
B9W62_RS00015 (WP_087803921.1; 266 aa, - strand): dimethylarginine dimethylaminohydrolase family protein
B9W62_RS00020 (WP_087803923.1; 261 aa, - strand): thioesterase II family protein. predicted role: biosynthetic, additional; domain order Thioesterase
B9W62_RS00025 (WP_087803925.1; 1086 aa, - strand): AMP-binding protein. predicted role: biosynthetic; domain order Condensation_Starter - AMP-binding - PCP
B9W62_RS00030 (WP_256976121.1; 517 aa, - strand): FAD-dependent monooxygenase. predicted role: biosynthetic, additional
B9W62_RS00035 (WP_373433656.1; 1042 aa, - strand): type I polyketide synthase. predicted role: biosynthetic; domain order PKS_KS(Modular-KS) - PKS_AT - PKS_PP
B9W62_RS00040 (WP_087803931.1; 2189 aa, - strand): type I polyketide synthase. predicted role: biosynthetic; domain order PKS_Docking_Nterm - PKS_KS(Modular-KS) - PKS_AT - PKS_DH - PKS_ER - PKS_KR - PKS_PP - PKS_Docking_Cterm; EC 2.3.1.-, 6.4.-.-
B9W62_RS00045 (1833 aa, - strand): type I polyketide synthase. predicted role: biosynthetic; domain order PKS_KS(Modular-KS) - PKS_AT - PKS_DH - PKS_KR - PKS_PP
B9W62_RS00050 (WP_256976123.1; 1036 aa, - strand): type I polyketide synthase. predicted role: biosynthetic; domain order PKS_KS(Hybrid-KS) - PKS_AT - PKS_PP
B9W62_RS00055 (WP_087803935.1; 1047 aa, + strand): BTAD domain-containing putative transcriptional regulator. predicted role: regulatory
B9W62_RS00060 (WP_218781977.1; 551 aa, - strand): ABC transporter permease
B9W62_RS00065 (WP_087803937.1; 323 aa, - strand): ABC transporter ATP-binding protein. predicted role: transport
B9W62_RS00070 (WP_256976124.1; 254 aa, - strand): thioesterase II family protein. predicted role: biosynthetic, additional; domain order Thioesterase
B9W62_RS00075 (WP_087803939.1; 435 aa, - strand): lysine N(6)-hydroxylase/L-ornithine N(5)-oxygenase family protein. predicted role: biosynthetic; domains Orn_monoox
B9W62_RS00080 (WP_087803941.1; 1266 aa, - strand): non-ribosomal peptide synthetase. predicted role: biosynthetic; domain order Condensation_LCL - AMP-binding - PCP - Thioesterase
B9W62_RS00085 (WP_087803944.1; 2569 aa, - strand): non-ribosomal peptide synthetase. predicted role: biosynthetic; domain order Condensation_LCL - AMP-binding - PCP - Epimerization - TIGR01720 - Condensation_DCL - AMP-binding - PCP
B9W62_RS00090 (WP_087803945.1; 2888 aa, - strand): non-ribosomal peptide synthetase. predicted role: biosynthetic; domain order Condensation_LCL - AMP-binding - PCP - Epimerization - TIGR01720 - Cglyc - AMP-binding - PCP
B9W62_RS00095 (WP_087803947.1; 395 aa, - strand): NAD(P)/FAD-dependent oxidoreductase. predicted role: biosynthetic, additional; domains DAO; EC 1.-.-.-
B9W62_RS00100 (WP_256976125.1; 212 aa, - strand): LmbU family transcriptional regulator. predicted role: biosynthetic; domains LmbU
B9W62_RS00105 (WP_087803951.1; 72 aa, - strand): MbtH family protein. predicted role: biosynthetic, additional
ccrA (B9W62_RS00110, WP_087803952.1; 460 aa, + strand): crotonyl-CoA carboxylase/reductase. predicted role: biosynthetic, additional; domain order PKS_ER; EC 1.3.1.85
B9W62_RS00115 (WP_087803954.1; 273 aa, + strand): ABC transporter ATP-binding protein. predicted role: transport
B9W62_RS00120 (WP_087803956.1; 253 aa, + strand): ABC transporter permease. predicted role: transport
B9W62_RS00125 (WP_087803958.1; 274 aa, + strand): SDR family oxidoreductase. predicted role: biosynthetic, additional; domain order PKS_KR
B9W62_RS00130 (WP_256976128.1; 902 aa, + strand): non-ribosomal peptide synthetase. predicted role: biosynthetic; domain order AMP-binding - PCP
B9W62_RS00135 (WP_256976129.1; 205 aa, + strand): LmbU family transcriptional regulator. predicted role: biosynthetic; domains LmbU

References: PMID 38397022, PMID 10048567